# PRDM4
Organism: Homo sapiens
Identifier: Q9UKN5
Protein name: PR domain zinc finger protein 4

Regulation collected from pathway and interaction resources:
1. AR (Androgen receptor) regulates transcription of PRDM4 [HTRIdb; PMID 20610535]
2. hsa-miR-16 targets the mRNA of PRDM4 [miRTarBase; PMID 23941513]
3. Binding partners, no direction known: SMAD3 [HPRD, SPIKE; PMID 15231748, 16189514]

Intercellular roles and location: intracellular